Organism: Rattus norvegicus
Source: PhosphoSitePlus regulatory sites

Modified sites with a known effect (1):
- K80 acetylation: LNMYGFRkVVHIEQG | domain HSF_DNA-bind | function: molecular association, regulation | process: apoptosis, induced; transcription, inhibited | other binding: DNA (disrupted) | PMID 28547133

Protein: Hsf1 (heat shock transcription factor 1)
Protein type: DNA-binding; Transcription factor
UniProt: F1MAF1
